SOCS4: pathway-derived functional interactions
Reactome functional interaction network. Organism: Homo sapiens.

- SOCS4 inhibits (-) [inhibition] JAK1, JAK2.